Data on one enzyme class from the literature (BRENDA) (part 1 of 6)
Reaction: DNA (containing 4-O-methylthymine) + protein L-cysteine = DNA (without 4-O-methylthymine) + protein S-methyl-L-cysteine
Natural substrates and products in Homo sapiens: DNA containing 6-O-methylguanine + [protein]-L-cysteine -> DNA lacking 6-O-methylguanine + [protein]-S-methyl-L-cysteine (the enzyme repairs DNA by transferring alkyl (R)-adducts from 6-O-alkylguanine in DNA to its own cysteine residue at codon 145) [Oh 1996]; DNA containing 6-O-methylguanine + [protein]-L-cysteine -> DNA lacking 6-O-methylguanine + [protein]-S-methyl-L-cysteine (the enzyme is a critical defense against alkylation-induced mutagenesis and carcinogenesis) [Inoue 2000]; DNA containing 6-O-methylguanine + [protein]-L-cysteine -> DNA lacking 6-O-methylguanine + [protein]-S-methyl-L-cysteine (the enzyme repairs mutagenic and carcinogenic 6-O-alkylguanine in DNA) [Roy 1995]; DNA containing 4-O-methylthymine + [protein-L-cysteine -> DNA lacking 4-O-methylthymine + [protein]-S-methyl-L-cysteine (DNA-repair enzyme) [Liu 2004]; DNA containing 6-O-methylguanine + [protein]-L-cysteine -> DNA lacking 6-O-methylguanine + [protein]-S-methyl-L-cysteine (DNA hypermethylation and silencing of MGMT are frequent and rather early events in esophageal squamous cell carcinogenesis. Hypermethylation and inactivation of MGMT may be prevented or reversed by dietary polyphenols, (-)-epigallocatechin-3-gallate and genistein, for the prevention of carcinogenesis) [Fang 2005a]; DNA containing 6-O-methylguanine + [protein]-L-cysteine -> DNA lacking 6-O-methylguanine + [protein]-S-methyl-L-cysteine (the protein protects the integrity of the genome, and it also contributes to the resistance of tumors to DNA-alkylating chemotherapeutic agents) [Rasimas 2003b]; DNA containing 6-O-methylguanine + [protein]-L-cysteine -> DNA lacking 6-O-methylguanine + [protein]-S-methyl-L-cysteine (key enzyme in DNA repair network. Hypermethylation of the CpG island located in the promoter region of MGMT is primarily responsible for the loss of enzyme function in many tumor types. The methylation mediated silencing of MGMT has two consequences for cancer. First, tumors with MGMT methylation have a new mutator phenotype characterized by the generation of transition point mutations in genes involved in cancer etiology, such as the tumor suppressor p53 and the oncogene K-ras. Second, MGMT hypermethylation demonstrates the possibility of pharmacoepigenomics: methylated tumors are more sensitive to the killing effects of alkylating drugs used in chemotherapy) [Esteller 2004]; DNA (containing 6-O-methylguanine) + [protein]-L-cysteine -> DNA (without 6-O-methylguanine) + [protein]-S-methyl-L-cysteine [Pagani 2007, Verbeek 2008, McMurry 2007, Jeuken 2007, Hu 2008]
Natural substrates and products in Homo sapiens: DNA containing 6-O-methylguanine + [protein]-L-cysteine -> DNA lacking 6-O-methylguanine + [protein]-S-methyl-L-cysteine [Billson 2009, Quiros 2010, Nakajima 2008, Zhong 2010, Lin 2012]; DNA (containing 6-O-methylguanine) + [protein] L-cysteine => DNA (without 6-O-methylguanine) + [protein] S-methyl-L-cysteine (the DNA repair protein O6-alkylguanine-DNA alkyltransferase is a principal mechanism of cellular resistance to the toxic and mutagenic effects of DNA damage produced by certain monofunctional alkylating agents. ATase operates by the transfer of the offending alkyl groups from the O6 position of guanine and the O4 position of thymine in damaged DNA to a cysteine residue at the active site of the protein. This is an irreversible process that results in the stoichiometric inactivation of the protein) [Skorvaga 1998]; DNA (containing 6-O-methylguanine) + protein L-cysteine -> DNA (without 6-O-methylguanine) + protein S-methyl-L-cysteine [Hongo 2015, Fahrer 2013, Chahal 2012, Senthong 2013, Li 2012, Kishida 2012, Thirumal Kumar 2019, Girot 2017, Cabrini 2015, Kurimoto 2017, Zhao 2015, Chikan 2015, Franceschi 2018, Yang 2019]; DNA (containing O6-chloroethylguanine) + protein L-cysteine -> DNA (without O6-chloroethylguanine) + protein S-chloroethyl-L-cysteine [Fahrer 2013]; DNA (containing O6-[4-oxo-4-(3-pyridyl)butyl]guanine) + protein L-cysteine -> DNA (without O6-[4-oxo-4-(3-pyridyl)butyl]guanine) + protein S-4-oxo-4-(3-pyridyl)butyl-L-cysteine [Fahrer 2013]; DNA (containing 6-O-carboxymethylguanine) + protein L-cysteine -> DNA (without 6-O-carboxymethylguanine) + protein S-carboxymethyl-L-cysteine [Senthong 2013]
Substrates and products in Homo sapiens: DNA containing 6-O-methylguanine + [protein]-L-cysteine -> DNA lacking 6-O-methylguanine + [protein]-S-methyl-L-cysteine (the alkyl group is transferred without a cofactor to Cys145 residue of the enzyme and thereby inactivates the protein) [Hazra 1997]; DNA containing 6-O-methylguanine + [protein]-L-cysteine -> DNA lacking 6-O-methylguanine + [protein]-S-methyl-L-cysteine (oligonucleotides containing an 6-O-(2-fluorobenzyl)guanine, 6-O-(3-fluorobenzyl)guanine, 6-O-benzylhypoxanthine or 6-O-methylguanine are all good substrates) [Terashima 1997]; DNA containing 6-O-methylguanine + [protein]-L-cysteine -> DNA lacking 6-O-methylguanine + [protein]-S-methyl-L-cysteine [Inoue 2000, Liem 1994, Nutt 1995, Mattern 1998, D'Atri 2000, Kreklau 2001, Morgan 1993, Geoerger 2005, Maxwell 2006, Pearson 2005, Shibata 2006, Lai 2008, Kim 2009, Nagasaka 2008, Fang 2009, Buccoliero 2008, Parkinson 2008, Jena 2009, Sabharwal 2011, Zheng 2008, Remington 2009, Robinson 2010]; DNA containing 6-O-ethylguanine + [protein]-L-cysteine -> DNA lacking 6-O-ethylguanine +[protein]-S-ethyl-L-cysteine (CGC(e6G)AGCTCGCG) [Liem 1994]; DNA containing 6-O-methylguanine + [protein]-L-cysteine -> DNA lacking 6-O-methylguanine + [protein]-S-methyl-L-cysteine (the binding to DNA is the rate determining step in the repair process. Approximately eight base pairs of the DNA substrate are covered by the human enzyme. Binding affinity to methylated DNA is two times higher than that to unmodified DNA. The interaction with DNA induces a conformational change in the enzyme) [Chan 1993]; DNA containing 6-O-methylguanine + [protein]-L-cysteine -> DNA lacking 6-O-methylguanine + [protein]-S-methyl-L-cysteine (enzyme reacts with the alkylated base in a synthetic DNA substrate poly(dC, dG, m6dG)) [Roy 1995]; DNA containing 4-O-methylthymine + [protein-L-cysteine -> DNA lacking 4-O-methylthymine + [protein]-S-methyl-L-cysteine [Koike 1990]; DNA containing 6-O-methylguanine + [protein]-L-cysteine -> DNA lacking 6-O-methylguanine + [protein]-S-methyl-L-cysteine (the methyltransferase protein itself accepts methyl groups from methylated DNA, one enzyme molecule accepts one methyl group) [Koike 1990]; the 28-amino acid carboxy-terminal tail of the enzyme is not required for activity and modulates the rate of 6-O-methylguanine DNA methyltransferase repair at reduced temperatures and plays a role in substrate specificity [Morgan 1993]; DNA containing 6-O-methylguanine + [protein]-L-cysteine -> DNA lacking 6-O-methylguanine + [protein]-S-methyl-L-cysteine (DNA-binding mechanism) [Rasimas 2003b]
Substrates and products in Homo sapiens: low reactivity of the non-natural substrate O6-propargylguanine with AGT, most likely arises from the poor binding of the substrate to the active site of AGT [Heinis 2006]; DNA containing 6-O-methylguanine + [protein]-L-cysteine -> DNA lacking 6-O-methylguanine + [protein]-S-methyl-L-cysteine (C-terminal domain is totally inactive, the N-terminal domain has a very weak but definite activity that is totally dependent on the refolding being carried out in the presence of zinc ions) [Fang 2005b]; DNA containing 4-O-methylthymine + [protein-L-cysteine -> DNA lacking 4-O-methylthymine + [protein]-S-methyl-L-cysteine (very poor substrate) [Sabharwal 2006]; DNA containing 6-O-methylguanine + [protein]-L-cysteine -> DNA lacking 6-O-methylguanine + [protein]-S-methyl-L-cysteine (prefered substrate) [Sabharwal 2006]; DNA containing O6-(4-oxo-4-(3-pyridyl)butyl)guanine -> ? [Sabharwal 2006]; in addition to repairing methyl groups, longer alkyl groups including ethyl-, n-propyl-, n-butyl-, 2-chloroethyl-, 2-hydroxyethyl-, iso-propyl and iso-butyl can be repaired [Sabharwal 2006]; DNA containing 6-O-benzylguanine + [protein]-L-cysteine -> DNA lacking 6-O-benzylguanine + [protein]-S-methyl-L-cysteine (AGT binds and scans DNA rapidly, flips O6-alkylG residues, transfers the alkyl group in a chemical step that is not rate-limiting in the case of 6-O-benzylguanine and releases the dealkylated DNA) [Zang 2005]; DNA containing 6-O-methylguanine + [protein]-L-cysteine -> DNA lacking 6-O-methylguanine + [protein]-S-methyl-L-cysteine (AGT binds and scans DNA rapidly, flips O6-alkylG residues, transfers the alkyl group in a chemical step that is rate-limiting in the case of 6-O-methylguanine and releases the dealkylated DNA) [Zang 2005]; binding of AGT to single-stranded DNAs ranging in length from 5 to 78 nucleotides, binding is moderately cooperative, resulting in an all-or-nothing association pattern on short templates binding density [Rasimas 2007]; human AGT acts poorly on DNA containing 4-O-methylthymine [Fang 2009]; in the catalytic demethylation of DNA containing 6-O-methylguanine, roles of six amino acids, i.e., Cys145, His146, Glu172, Tyr114, Lys165, and Ser159 are involved. At the first step, Cys145 in the Cys145-water-His146-Glu172 tetrad is converted to cysteine thiolate anion while at the second step, abstraction of the Tyr114 proton by the N3 site of DNA containing 6-O-methylguanine occurs in a barrierless manner. In the third step, abstraction of Lys165 proton by deprotonated Tyr114 and transfer of the methyl group of DNA containing 6-O-methylguanine to the thiolate group of Cys145 anion occur simultaneously. [Jena 2009]
Substrates and products in Homo sapiens: DNA (containing 6-O-methylguanine) + [protein] L-cysteine => DNA (without 6-O-methylguanine) + [protein] S-methyl-L-cysteine [Skorvaga 1998]; DNA (containing 6-O-benzylguanine) + protein L-cysteine -> DNA (without 6-O-benzylguanine) + protein S-benzyl-L-cysteine [Chahal 2012, Li 2012]; [N-[2-(2-[2-[(3-[[(2-amino-9H-purin-6-yl)oxy]methyl]phenyl)methoxy]ethoxy]ethoxy)ethyl]-5-(3,5-dimethyl-1H-pyrrol-2-yl-kappaN)-5-(3,5-dimethyl-2H-pyrrol-2-ylidene-kappaN)pentanamidato](difluoro)boron + [protein]-L-cysteine -> [protein]-S-methyl-L-cysteine + ? [Li 2012]; DNA (containing 6-O-methylguanine) + protein L-cysteine -> DNA (without 6-O-methylguanine) + protein S-methyl-L-cysteine [Cabrini 2015]
Metals and ions in Homo sapiens: Zn2+ (Cys145 in hAGT exists as a reactive thiolate anion at neutral pH. The low pKa of Cys145 is dependent upon the bound Zn2+) [Guengerich 2003]; Zinc (in bacterial expression systems, recombinant hAGT is produced in increasingly larger quantities when growth media are supplemented with up to 0.1 mM ZnCl2. Metal-enriched hAGT samples have a 5fold increase in repair rate constant over conventionally purified protein samples and a 60fold increase over metal-stripped hAGT. Zinc confers a mechanistic enhancement to repair activity that does not result from an increase in substrate binding affinity. Zinc also provides conformational stability to hAGT that may influence its regulation) [Rasimas 2003a]; Zn2+ (N-terminal domain contains a bound zinc atom, and zinc binding confers a mechanistic enhancement to repair activity) [Fang 2005b]
Activators (+) in Homo sapiens: 1,2,3,4-diepoxybutane (induces AGT-DNA cross-linking, takes place exclusively at the cysteine residues within the protein) [Loeber 2006]; activator of protein kinase C (increases the level of AGT mRNA and increases resistance to N,N'-bis(2-chloroethyl)-N-nitrosourea in HeLa cells) [Sabharwal 2006]; glucocorticoid (regulates AGT expression) [Sabharwal 2006]; inhibitor of protein phosphatase (increases the level of AGT mRNA and increases resistance to N,N'-bis(2-chloroethyl)-N-nitrosourea in HeLa cells) [Sabharwal 2006]; P53 (regulates MGMT promoter) [Sabharwal 2006]; dexamethasone [Verbeek 2008]; glucocorticoid [Verbeek 2008]; DNA damage, ionizing radiation [Verbeek 2008]; P53 (controversly discussed) [Verbeek 2008]
Inhibitors (-) in Homo sapiens: methyl iodide (can directly alkylate the active site of the enzyme, the agent can increase the effectiveness of environmental and endogenously produced alkylating carcinogens in producing the mutagenic 6-O-alkylguanine residue in DNA in vivo) [Oh 1996]; the alkyl group is transferred without a cofactor to Cys145 residue of the enzyme and thereby inactivates the protein [Hazra 1997]; double-stranded oligonucleotides (6-O-methylguanine, 6-O-(4-fluorobenzyl)-guanine, 6-O-(3-fluorobenzyl)-guanine, 6-O-(2-fluorobenzyl)-guanine, 6-O-benzylguanine, 6-O-benzylhypoxanthine. IC50: 1.4-3.0 nM) [Terashima 1997]; DNA [Roy 1995]; Na2SO4 [Roy 1995]; Na3 citrate [Roy 1995]; NaCl (0.2 M, 80% inhibition) [Roy 1995]; RNA [Roy 1995]; high level of enzyme in tumors and relative resistance to cyclophosphamide in lung cancer indicates that 6-O-methylguanine-DNA methyltransferase may be a predictive factor of resistance to cyclophosphamide [Mattern 1998]; methyl isocyanate (methyl isocyanate resulting from base-catalyzed activation of VNP40101M inhibits the enzyme, thereby enhancing the yield of the DNA G-C interstrand crosslink responsible for the antitumor activity of this agent) [Baumann 2004]; VNP40101M (methyl isocyanate resulting from base-catalyzed activation of VNP40101M inhibits the enzyme, thereby enhancing the yield of the DNA G-C interstrand crosslink responsible for the antitumor activity of this agent) [Baumann 2004]; BrCH2OAc (reacts with the enzyme at its cysteine acceptor site, abolishing its DNA repair activity, the formation of AGT-Cys145S-CH2Br by BrCH2OAc) [Liu 2004]; CH2Br2 (reacts with the enzyme at its cysteine acceptor site, abolishing its DNA repair activity) [Liu 2004]; 2-amino-O4-benzyl-6,7-dimethylpteridine (potent) [Nelson 2004]; 2-amino-O4-benzyl-6-formylpteridine (potent) [Nelson 2004]; 2-amino-O4-benzyl-6-hydroxymethylpteridine (potent) [Nelson 2004]; 2-amino-O4-benzylpteridine (potent) [Nelson 2004]; 2-amino-O4-benzylpteridine-6-carboxylic acid (potent) [Nelson 2004]; O4-benzylfolic acid (30times more active than O6-benzylguanine against the wild-type alkyltransferase, inactivation of P140K mutant alkyltransferase. Inhibitor shows promise as an agent for possible tumor-selective alkyltransferase inactivation superior toO6-benzylguanine as a chemotherapy adjuvant) [Nelson 2004]; O6-benzylguanine (potent inhibitor of wild-type enzyme, no inactivation of mutant enzyme P140K) [Nelson 2004]; O6-benzylguanine [Heinis 2006, Fang 2005b, Shibata 2006, Gronemeyer 2006, McMurry 2007, Hongo 2015, Kishida 2012]

Enzyme: EC 2.1.1.63: methylated-DNA-[protein]-cysteine S-methyltransferase.
Class: Transferases > Transferring one-carbon groups > Methyltransferases
Synonyms: Ada protein, Ada-C, AGAT, AGT, AGTendoV, alkylguanine transferase, ATASE, C-hAGT, carboxyl terminal domain of the inducible Escherichia coli ada alkyltransferase, hAGT, methylated-DNA-[protein]-cysteine S-methyltransferase, methylguanine DNA methyltransferase, MGMT, Mgt1, MJ1529, N-hAGT, O6-alkylguanine DNA alkyltransferase, O6-alkylguanine DNA-alkyltransferase, O6-alkylguanine-DNA alkyl-transferase, O6-alkylguanine-DNA alkyltransferase, O6-methylguanine DNA methyltransferase, O6-methylguanine methyltransferase, O6-methylguanine-DNA methyltransferase, O6-methylguanine-DNA-methyltransferase, O6-MGMT, O6meG-DNA alkyltransferase, OGT, Pk-MGMT, SSO2487, Tk-MGMT, TTHA1564
Protein in Homo sapiens: studied in [Oh 1996, Hazra 1997, Terashima 1997, Liem 1994, Nutt 1995, Chan 1993, Roy 1995, Mattern 1998, D'Atri 2000, Kreklau 2001, Koike 1990, Morgan 1993, Guengerich 2003, Rasimas 2003a, Baumann 2004, Liu 2004, Fang 2005a, Rasimas 2003b, Nelson 2004, Bacolod 2004, Esteller 2004, Heinis 2006, Fang 2005b, Geoerger 2005, Blough 2007]; studied in [Loeber 2006, Liu 2007, Sabharwal 2006, Povey 2006, Pagani 2007, Zang 2005, Kuo 2006, Maxwell 2006, Shibata 2006, Gronemeyer 2006, Verbeek 2008, McMurry 2007, Jeuken 2007, Sasai 2008, Lee 2009, Hermes 2008, Billson 2009, Quiros 2010, Lai 2008, Nakajima 2008, Kim 2009, Nagasaka 2008, Buccoliero 2008, Parkinson 2008, Sabharwal 2011]; studied in [Zheng 2008, Zhong 2010, Remington 2009, Robinson 2010, Lin 2012, Skorvaga 1998, Hongo 2015, Fahrer 2013, Chahal 2012, Senthong 2013, Li 2012, Kishida 2012, Cabrini 2015, Zhao 2015, Franceschi 2018, Yang 2019]; three allelic variants: V1, V2, and V3 [Inoue 2000]; MGMT (P16455) [Juillerat 2005, Schwarzl 2005, Rasimas 2007, Pearson 2005, Hu 2008, Fang 2009, Jena 2009, Thirumal Kumar 2019, Girot 2017, Kurimoto 2017, Chikan 2015]

References:
[Oh 1996] Oh, H.K.; Teo, A.K.C.; Ali, R.B.; Lim, A.; Ayi, T.C.; Yarosh, D.B.; Li, B.F.L. Conformational change in human DNA repair enzyme O6-methylguanine-DNA methyltransferase upon alkylation of its active site by SN1 (indirect-acting) and SN2 (direct-acting) alkylating agents: breaking a "salt-link"? (1996), Biochemistry, 35, 12259-12266.
[Hazra 1997] Hazra, T.K.; Roy, R.; Biswas, T.; Grabowski, D.T.; Pegg, A.E.; Mitra, S. Specific recognition of O6-methylguanine in DNA by active site mutants of human O6-methylguanine-DNA methyltransferase (1997), Biochemistry, 36, 5769-5776.
[Terashima 1997] Terashima, I.; Kawate, H.; Sakumi, K.; Sekiguchi, M.; Kohda, K. Substrate specificity of human O6-methylguanine-DNA methyltransferase for O6-benzylguanine derivatives in oligodeoxynucleotides (1997), Chem. Res. Toxicol., 10, 1234-1239.
[Inoue 2000] Inoue, R.; Abe, M.; Nakabeppu, Y.; Sekiguchi, M.; Mori, T.; Suzuki, T. Characterization of human polymorphic DNA repair methyltransferase (2000), Pharmacogenetics, 10, 59-66.
[Liem 1994] Liem, L.K.; Lim, A.; Li, B.F.L. Specificities of human, rat and E.coli O6-methylguanine-DNA methyltransferases towards the repair of O6-methyl and O6-ethylguanine in DNA (1994), Nucleic Acids Res., 22, 1613-1619.
[Nutt 1995] Nutt, C.L.; Costello, J.F.; Bambrick, L.L.; Yarosh, D.B.; Swinnen, L.J.; Chambers, A.F.; Cairncross, J.G. O6-Methylguanine-DNA methyltransferase in tumors and cells of the oligodendrocyte lineage (1995), Can. J. Neurol. Sci., 22, 111-115.
[Chan 1993] Chan, C.L.; Wu, Z.; Ciardelli, T.; Eastman, A.; Bresnick, E. Kinetic and DNA-binding properties of recombinant human O6-methylguanine-DNA methyltransferase (1993), Arch. Biochem. Biophys., 300, 193-200.
[Roy 1995] Roy, R.; Shiota, S.; Kennel, S.J.; Raha, R.; von Wronski, M.; Brent, T.P.; Mitra, S. A comparative study of the biochemical properties of human and mouse recombinant O6-methylguanine-DNA methyltransferases (1995), Carcinogenesis, 16, 405-411.
[Mattern 1998] Mattern, J.; Eichhorn, U.; Kaina, B.; Volm, M. O6-Methylguanine-DNA methyltransferase activity and sensitivity to cyclophosphamide and cisplatin in human lung tumor xenografts (1998), Int. J. Cancer, 77, 919-922.
[D'Atri 2000] D'Atri, S.; Graziani, G.; Lacal, P.M.; Nistico, V.; Gilberti, S.; Faraoni, I.; Watson, A.J.; Bonmassar, E.; Margison, G.P. Attenuation of O(6)-methylguanine-DNA methyltransferase activity and mRNA levels by cisplatin and temozolomide in jurkat cells (2000), J. Pharmacol. Exp. Ther., 294, 664-671.
[Kreklau 2001] Kreklau, E.L.; Liu, N.; Li, Z.; Cornetta, K.; Erickson, L.C. Comparison of single- versus double-bolus treatments of O6-benzylguanine for depletion of O6-methylguanine DNA methyltransferase (MGMT) activity in vivo: development of a novel fluorometric oligonucleotide assay for measurement of MGMT activity (2001), J. Pharmacol. Exp. Ther., 297, 524-530.
[Koike 1990] Koike, G.; Maki, H.; Takeya, H.; Hayakawa, H.; Sekiguchi, M. Purification, structure, and biochemical properties of human O6-methylguanine-DNA methyltransferase (1990), J. Biol. Chem., 265, 14754-14762.
[Morgan 1993] Morgan, S.E.; Kelley, M.R.; Pieper, R.O. The role of the carboxyl-terminal tail in human O6-methylguanine DNA methyltransferase substrate specificity and temperature sensitivity (1993), J. Biol. Chem., 268, 19802-19809.
[Guengerich 2003] Guengerich, F.P.; Fang, Q.; Liu, L.; Hachey, D.L.; Pegg, A.E. O6-Alkylguanine-DNA alkyltransferase: low pKa and high reactivity of cysteine 145 (2003), Biochemistry, 42, 10965-10970.
[Rasimas 2003a] Rasimas, J.J.; Kanugula, S.; Dalessio, P.M.; Ropson, I.J.; Fried, M.G.; Pegg, A.E. Effects of zinc occupancy on human O6-alkylguanine-DNA alkyltransferase (2003), Biochemistry, 42, 980-990.
[Baumann 2004] Baumann, R.P.; Shyam, K.; Penketh, P.G.; Remack, J.S.; Brent, T.P.; Sartorelli, A.C. 1,2-Bis(methylsulfonyl)-1-(2-chloroethyl)-2-[(methylamino)carbonyl]hydrazine (VNP40101M): II. Role of O6-alkylguanine-DNA alkyltransferase in cytotoxicity (2004), Cancer Chemother. Pharmacol., 53, 288-295.
[Liu 2004] Liu, L.; Williams, K.M.; Guengerich, F.P.; Pegg, A.E. O6-Alkylguanine-DNA alkyltransferase has opposing effects in modulating the genotoxicity of dibromomethane and bromomethyl acetate (2004), Chem. Res. Toxicol., 17, 742-752.
[Fang 2005a] Fang, M.Z.; Jin, Z.; Wang, Y.; Liao, J.; Yang, G.Y.; Wang, L.D.; Yang, C.S. Promoter hypermethylation and inactivation of O6-methylguanine-DNA methyltransferase in esophageal squamous cell carcinomas and its reactivation in cell lines (2005), Int. J. Oncol., 26, 615-622.
[Rasimas 2003b] Rasimas, J.J.; Pegg, A.E.; Fried, M.G. DNA-binding mechanism of O6-alkylguanine-DNA alkyltransferase (2003), J. Biol. Chem., 278, 7973-7980.
[Nelson 2004] Nelson, M.E.; Loktionova, N.A.; Pegg, A.E.; Moschel, R.C. 2-Amino-O4-benzylpteridine derivatives: potent inactivators of O6-alkylguanine-DNA alkyltransferase (2004), J. Med. Chem., 47, 3887-3891.
[Bacolod 2004] Bacolod, M.D.; Johnson, S.P.; Pegg, A.E.; Dolan, M.E.; Moschel, R.C.; Bullock, N.S.; Fang, Q.; Colvin, O.M.; Modrich, P.; Bigner, D.D.; Friedman, H.S. Brain tumor cell lines resistant to O6-benzylguanine/1,3-bis(2-chloroethyl)-1-nitrosourea chemotherapy have O6-alkylguanine-DNA alkyltransferase mutations (2004), Mol. Cancer Ther., 3, 1127-1135.
[Esteller 2004] Esteller, M.; Herman, J.G. Generating mutations but providing chemosensitivity: the role of O6-methylguanine DNA methyltransferase in human cancer (2004), Oncogene, 23, 1-8.
[Heinis 2006] Heinis, C.; Schmitt, S.; Kindermann, M.; Godin, G.; Johnsson, K. Evolving the substrate specificity of O6-alkylguanine-DNA alkyltransferase through loop insertion for applications in molecular imaging (2006), ACS Chem. Biol., 1, 575-584.
[Fang 2005b] Fang, Q.; Kanugula, S.; Pegg, A.E. Function of domains of human O6-alkylguanine-DNA alkyltransferase (2005), Biochemistry, 44, 15396-15405.
[Geoerger 2005] Geoerger, B.; Vassal, G.; Doz, F.; OQuigley, J.; Wartelle, M.; Watson, A.J.; Raquin, M.A.; Frappaz, D.; Chastagner, P.; Gentet, J.C.; Rubie, H.; Couanet, D.; Geoffray, A.; Djafari, L.; Margison, G.P.; Pein, F. Dose finding and O6-alkylguanine-DNA alkyltransferase study of cisplatin combined with temozolomide in paediatric solid malignancies (2005), Br. J. Cancer, 93, 529-537.
[Blough 2007] Blough, M.D.; Zlatescu, M.C.; Cairncross, J.G. O6-methylguanine-DNA methyltransferase regulation by p53 in astrocytic cells (2007), Cancer Res., 67, 580-584.
[Loeber 2006] Loeber, R.; Rajesh, M.; Fang, Q.; Pegg, A.E.; Tretyakova, N. Cross-linking of the human DNA repair protein O6-alkylguanine DNA alkyltransferase to DNA in the presence of 1,2,3,4-diepoxybutane (2006), Chem. Res. Toxicol., 19, 645-654.
[Liu 2007] Liu, L.; Watanabe, K.; Fang, Q.; Williams, K.M.; Guengerich, F.P.; Pegg, A.E. Effect of alterations of key active site residues in O6-alkylguanine-DNA Alkyltransferase on its ability to modulate the genotoxicity of 1,2-dibromoethane (2007), Chem. Res. Toxicol., 20, 155-163.
[Juillerat 2005] Juillerat, A.; Heinis, C.; Sielaff, I.; Barnikow, J.; Jaccard, H.; Kunz, B.; Terskikh, A.; Johnsson, K. Engineering substrate specificity of O6-alkylguanine-DNA alkyltransferase for specific protein labeling in living cells (2005), Chembiochem, 6, 1263-1269.
[Sabharwal 2006] Sabharwal, A.; Middleton, M.R. Exploiting the role of O6-methylguanine-DNA-methyltransferase (MGMT) in cancer therapy (2006), Curr. Opin. Pharmacol., 6, 355-363.
[Povey 2006] Povey, A.C.; ODonnell, P.; Barber, P.; Watson, M.; Margison, G.P.; Santibanez Koref, M.F. Smoking is associated with a decrease of O6-alkylguanine-DNA alkyltransferase activity in bronchial epithelial cells (2006), Int. J. Cancer, 119, 463-466.
[Schwarzl 2005] Schwarzl, S.M.; Smith, J.C.; Kaina, B.; Efferth, T. Molecular modeling of O6-methylguanine-DNA methyltransferase mutant proteins encoded by single nucleotide polymorphisms (2005), Int. J. Mol. Med., 16, 553-557.
[Pagani 2007] Pagani, E.; Falcinelli, S.; Pepponi, R.; Turriziani, M.; Caporaso, P.; Caporali, S.; Bonmassar, E.; DAtri, S. Combined effect of temozolomide and hyperthermia on human melanoma cell growth and O6-methylguanine-DNA methyltransferase activity (2007), Int. J. Oncol., 30, 443-451.
[Zang 2005] Zang, H.; Fang, Q.; Pegg, A.E.; Guengerich, F.P. Kinetic analysis of steps in the repair of damaged DNA by human O6-alkylguanine-DNA alkyltransferase (2005), J. Biol. Chem., 280, 30873-30881.
[Rasimas 2007] Rasimas, J.J.; Kar, S.R.; Pegg, A.E.; Fried, M.G. Interactions of human O6-alkylguanine-DNA alkyltransferase (AGT) with short single-stranded DNAs (2007), J. Biol. Chem., 282, 3357-3366.
[Kuo 2006] Kuo, C.C.; Liu, J.F.; Chang, J.Y. DNA repair enzyme, O6-methylguanine DNA methyltransferase, modulates cytotoxicity of camptothecin-derived topoisomerase I inhibitors (2006), J. Pharmacol. Exp. Ther., 316, 946-954.
[Maxwell 2006] Maxwell, J.A.; Johnson, S.P.; Quinn, J.A.; McLendon, R.E.; Ali-Osman, F.; Friedman, A.H.; Herndon, J.E.; Bierau, K.; Bigley, J.; Bigner, D.D.; Friedman, H.S. Quantitative analysis of O6-alkylguanine-DNA alkyltransferase in malignant glioma (2006), Mol. Cancer Ther., 5, 2531-2539.
[Pearson 2005] Pearson, S.J.; Ferguson, J.; Santibanez-Koref, M.; Margison, G.P. Inhibition of O6-methylguanine-DNA methyltransferase by an alkyltransferase-like protein from Escherichia coli (2005), Nucleic Acids Res., 33, 3837-3844.
[Shibata 2006] Shibata, T.; Glynn, N.; McMurry, T.B.; McElhinney, R.S.; Margison, G.P.; Williams, D.M. Novel synthesis of O6-alkylguanine containing oligodeoxyribonucleotides as substrates for the human DNA repair protein, O6-methylguanine DNA methyltransferase (MGMT) (2006), Nucleic Acids Res., 34, 1884-1891.
[Gronemeyer 2006] Gronemeyer, T.; Chidley, C.; Juillerat, A.; Heinis, C.; Johnsson, K. Directed evolution of O6-alkylguanine-DNA alkyltransferase for applications in protein labeling (2006), Protein Eng. Des. Sel., 19, 309-316.
[Verbeek 2008] Verbeek, B.; Southgate, T.D.; Gilham, D.E.; Margison, G.P. O6-Methylguanine-DNA methyltransferase inactivation and chemotherapy (2008), Br. Med. Bull., 85, 17-33.
[McMurry 2007] McMurry, T.B. MGMT inhibitors--The Trinity College-Paterson Institute experience, a chemists perception (2007), DNA Repair, 6, 1161-1169.
[Jeuken 2007] Jeuken, J.W.; Cornelissen, S.J.; Vriezen, M.; Dekkers, M.M.; Errami, A.; Sijben, A.; Boots-Sprenger, S.H.; Wesseling, P. MS-MLPA: an attractive alternative laboratory assay for robust, reliable, and semiquantitative detection of MGMT promoter hypermethylation in gliomas (2007), Lab. Invest., 87, 1055-1065.
[Hu 2008] Hu, J.; Ma, A.; Dinner, A.R. A two-step nucleotide-flipping mechanism enables kinetic discrimination of DNA lesions by AGT (2008), Proc. Natl. Acad. Sci. USA, 105, 4615-4620.
[Sasai 2008] Sasai, K.; Nodagashira, M.; Nishihara, H.; Aoyanagi, E.; Wang, L.; Katoh, M.; Murata, J.; Ozaki, Y.; Ito, T.; Fujimoto, S.; Kaneko, S.; Nagashima, K.; Tanaka, S. Careful exclusion of non-neoplastic brain components is required for an appropriate evaluation of O6-methylguanine-DNA methyltransferase status in glioma: relationship between immunohistochemistry and methylation analysis (2008), Am. J. Surg. Pathol., 32, 1220-1227.
[Lee 2009] Lee, S.M.; Lee, E.J.; Ko, Y.H.; Lee, S.H.; Maeng, L.; Kim, K.M. Prognostic significance of O6-methylguanine DNA methyltransferase and p57 methylation in patients with diffuse large B-cell lymphomas (2009), APMIS, 117, 87-94.
[Hermes 2008] Hermes, M.; Geisler, H.; Osswald, H.; Riehle, R.; Kloor, D. Alterations in S-adenosylhomocysteine metabolism decrease O6-methylguanine DNA methyltransferase gene expression without affecting promoter methylation (2008), Biochem. Pharmacol., 75, 2100-2111.
[Billson 2009] Billson, H.A.; Harrison, K.L.; Lees, N.P.; Hall, C.N.; Margison, G.P.; Povey, A.C. Dietary variables associated with DNA N7-methylguanine levels and O6-alkylguanine DNA-alkyltransferase activity in human colorectal mucosa (2009), Carcinogenesis, 30, 615-620.
[Quiros 2010] Quiros, S.; Roos, W.P.; Kaina, B. Processing of O6-methylguanine into DNA double-strand breaks requires two rounds of replication whereas apoptosis is also induced in subsequent cell cycles (2010), Cell Cycle, 9, 168-178.
[Lai 2008] Lai, J.C.; Cheng, Y.W.; Goan, Y.G.; Chang, J.T.; Wu, T.C.; Chen, C.Y.; Lee, H. Promoter methylation of O(6)-methylguanine-DNA-methyltransferase in lung cancer is regulated by p53 (2008), DNA Repair, 7, 1352-1363.
[Nakajima 2008] Nakajima, T.; Yamada, Y.; Shimoda, T.; Matsubara, J.; Kato, K.; Hamaguchi, T.; Shimada, Y.; Okayama, Y.; Oka, T.; Shirao, K. Combination of O6-methylguanine-DNA methyltransferase and thymidylate synthase for the prediction of fluoropyrimidine efficacy (2008), Eur. J. Cancer, 44, 400-407.
[Kim 2009] Kim, J.I.; Suh, J.T.; Choi, K.U.; Kang, H.J.; Shin, D.H.; Lee, I.S.; Moon, T.Y.; Kim, W.T. Inactivation of O6-methylguanine-DNA methyltransferase in soft tissue sarcomas: association with K-ras mutations (2009), Hum. Pathol., 40, 934-941.
[Nagasaka 2008] Nagasaka, T.; Goel, A.; Notohara, K.; Takahata, T.; Sasamoto, H.; Uchida, T.; Nishida, N.; Tanaka, N.; Boland, C.R.; Matsubara, N. Methylation pattern of the O6-methylguanine-DNA methyltransferase gene in colon during progressive colorectal tumorigenesis (2008), Int. J. Cancer, 122, 2429-2436.
[Fang 2009] Fang, Q.; Kanugula, S.; Tubbs, J.L.; Tainer, J.A.; Pegg, A.E. Repair of O4-alkylthymine by O6-alkylguanine-DNA alkyltransferases (2009), J. Biol. Chem., 285, 8185-8195.
[Buccoliero 2008] Buccoliero, A.M.; Castiglione, F.; Rossi Degl‘Innocenti, D.; Paglierani, M.; Maio, V.; Gheri, C.F.; Garbini, F.; Moncini, D.; Taddei, A.; Sardi, I.; Sanzo, M.; Giordano, F.; Mussa, F.; Genitori, L.; Taddei, G.L. O6-methylguanine-DNA-methyltransferase in recurring anaplastic ependymomas: PCR and immunohistochemistry (2008), J. Chemother., 20, 263-268.
[Parkinson 2008] Parkinson, J.; Wheeler, H.; Clarkson, A.; McKenzie, C.; Biggs, M.; Little, N.; Cook, R.; Messina, M.; Robinson, B.; McDonald, K. Variation of O6-methylguanine-DNA methyltransferase (MGMT) promoter methylation in serial samples in glioblastoma (2008), J. Neurooncol., 87, 71-78.
[Jena 2009] Jena, N.R.; Shukla, P.K.; Jena, H.S.; Mishra, P.C.; Suhai, S. O6-methylguanine repair by O6-alkylguanine-DNA alkyltransferase (2009), J. Phys. Chem. B, 113, 16285-16290.
[Sabharwal 2011] Sabharwal, A.; Waters, R.; Danson, S.; Clamp, A.; Lorigan, P.; Thatcher, N.; Margison, G.P.; Middleton, M.R. Predicting the myelotoxicity of chemotherapy: the use of pretreatment O6-methylguanine-DNA methyltransferase determination in peripheral blood mononuclear cells (2011), Melanoma Res., 21, 502-508.
[Zheng 2008] Zheng, M.; Bocangel, D.; Ramesh, R.; Ekmekcioglu, S.; Poindexter, N.; Grimm, E.A.; Chada, S. Interleukin-24 overcomes temozolomide resistance and enhances cell death by down-regulation of O6-methylguanine-DNA methyltransferase in human melanoma cells (2008), Mol. Cancer Ther., 7, 3842-3851.
[Zhong 2010] Zhong, Y.; Huang, Y.; Huang, Y.; Zhang, T.; Ma, C.; Zhang, S.; Fan, W.; Chen, H.; Qian, J.; Lu, D. Effects of O6-methylguanine-DNA methyltransferase (MGMT) polymorphisms on cancer: a meta-analysis (2010), Mutagenesis, 25, 83-95.
[Remington 2009] Remington, M.; Chtchetinin, J.; Ancheta, K.; Nghiemphu, P.L.; Cloughesy, T.; Lai, A. The L84F polymorphic variant of human O6-methylguanine-DNA methyltransferase alters stability in U87MG glioma cells but not temozolomide sensitivity (2009), Neuro-oncology, 11, 22-32.
[Robinson 2010] Robinson, C.; Palomo, J.; Vogelbaum, M.A. Thin layer chromatography-based assay of O6-methylguanine-DNA methyltransferase activity in tissue (2010), Anal. Biochem., 405, 263-265.
[Lin 2012] Lin, J.W.; Wu, Y.T.; Chang, I.W. The prognostic impact of O6-methylguanine DNA methyltransferase and epidermal growth factor receptor expressions on primary gliosarcoma: a clinicopathologic and immunohistochemical study of seven cases at a single institution (2012), Indian J. Pathol. Microbiol., 54, 683-687.
[Skorvaga 1998] Skorvaga, M.; Raven, N.D.; Margison, G.P. Thermostable archaeal O6-alkylguanine-DNA alkyltransferases (1998), Proc. Natl. Acad. Sci. USA, 95, 6711-6715.
[Hongo 2015] Hongo, A.; Gu, R.; Suzuki, M.; Nemoto, N.; Nishigaki, K. A radioisotope-nondependent high-sensitivity method for measuring the activity of glioblastoma-related O6-methylguanine DNA methyltransferase (2015), Anal. Biochem., 480, 82-84.
[Fahrer 2013] Fahrer, J.; Kaina, B. O6-methylguanine-DNA methyltransferase in the defense against N-nitroso compounds and colorectal cancer (2013), Carcinogenesis, 34, 2435-2442.
[Chahal 2012] Chahal, M.; Abdulkarim, B.; Xu, Y.; Guiot, M.C.; Easaw, J.C.; Stifani, N.; Sabri, S. O6-Methylguanine-DNA methyltransferase is a novel negative effector of invasion in glioblastoma multiforme (2012), Mol. Cancer Ther., 11, 2440-2450.
[Senthong 2013] Senthong, P.; Millington, C.L.; Wilkinson, O.J.; Marriott, A.S.; Watson, A.J.; Reamtong, O.; Eyers, C.E.; Williams, D.M.; Margison, G.P.; Povey, A.C. The nitrosated bile acid DNA lesion O6-carboxymethylguanine is a substrate for the human DNA repair protein O6-methylguanine-DNA methyltransferase (2013), Nucleic Acids Res., 41, 3047-3055.
[Li 2012] Li, X.; Qian, S.; Zheng, L.; Yang, B.; He, Q.; Hu, Y. A mechanism-based fluorescent probe for labeling O6-methylguanine-DNA methyltransferase in live cells (2012), Org. Biomol. Chem., 10, 3189-3191.
[Kishida 2012] Kishida, Y.; Natsume, A.; Toda, H.; Toi, Y.; Motomura, K.; Koyama, H.; Matsuda, K.; Nakayama, O.; Sato, M.; Suzuki, M.; Kondo, Y.; Wakabayashi, T. Correlation between quantified promoter methylation and enzymatic activity of O6-methylguanine-DNA methyltransferase in glioblastomas (2012), Tumour Biol., 33, 373-381.
[Thirumal Kumar 2019] Thirumal Kumar, D.; Mendonca, E.; Priyadharshini Christy, J.; George Priya Doss, C.; Zayed, H. A computational model to predict the structural and functional consequences of missense mutations in O6-methylguanine DNA methyltransferase (2019), Adv. Protein Chem. Struct. Biol., 115, 351-369 .
[Girot 2017] Girot, P.; Dumars, C.; Mosnier, J.F.; Muzellec, L.; Senellart, H.; Foubert, F.; Caroli-Bosc, F.X.; Cauchin, E.; Regenet, N.; Matysiak-Budnik, T.; Touchefeu, Y. Short article Evaluation of O6-methylguanine-DNA methyltransferase as a predicting factor of response to temozolomide-based chemotherapy in well-differentiated metastatic pancreatic neuroendocrine tumors (2017), Eur. J. Gastroenterol. Hepatol., 29, 826-830 .
[Cabrini 2015] Cabrini, G.; Fabbri, E.; Lo Nigro, C.; Dechecchi, M.C.; Gambari, R. Regulation of expression of O6-methylguanine-DNA methyltransferase and the treatment of glioblastoma (Review) (2015), Int. J. Oncol., 47, 417-428 .
[Kurimoto 2017] Kurimoto, T.; Kondo, A.; Ogino, I.; Fujimura, J.; Arakawa, A.; Arai, H.; Shimizu, T. Effect of O6-methylguanine-DNA methyltransferase methylation in medulloblastoma (2017), Mol. Clin. Oncol., 7, 1107-1111 .
[Zhao 2015] Zhao, Y.; Xiao, Z.; Chen, W.; Yang, J.; Li, T.; Fan, B. Disulfiram sensitizes pituitary adenoma cells to temozolomide by regulating O6-methylguanine-DNA methyltransferase expression (2015), Mol. Med. Rep., 12, 2313-2322 .
[Chikan 2015] Chikan, N.A.; Bukhari, S.; Shabir, N.; Amin, A.; Shafi, S.; Qadri, R.A.; Patel, T.N. Atomic insight into the altered O6-methylguanine-DNA methyltransferase protein architecture in gastric cancer (2015), PLoS ONE, 10, e0127741 .
[Franceschi 2018] Franceschi, E.; Tosoni, A.; Minichillo, S.; Depenni, R.; Paccapelo, A.; Bartolini, S.; Michiara, M.; Pavesi, G.; Urbini, B.; Crisi, G.; Cavallo, M.A.; Tosatto, L.; Dazzi, C.; Biasini, C.; Pasini, G.; Balestrini, D.; Zanelli, F.; Ramponi, V.; Fioravanti, A.; Giombelli, E.; De Biase, D.; Baruzzi, A. The prognostic roles of gender and O6-methylguanine-DNA methyltransferase methylation status in glioblastoma patients The female power (2018), World Neurosurg., 112, e342-e347 .
[Yang 2019] Yang, L.; Li, W.; Zhao, Y.; Zhong, S.; Wang, X.; Jiang, S.; Cheng, Y.; Xu, H.; Zhao, G. Computational study of novel natural inhibitors targeting O6-methylguanine-DNA methyltransferase (2019), World Neurosurg., 130, e294-e306 .